2-Acyl-1-(1-alkenyl)-sn-glycero-3-phosphate (cpd14506) in ModelSEED biochemistry

formula C6H7O7PR2, charge -2, mass 225.0; SMILES */C=C\OCC(COP(=O)([O-])[O-])OC(*)=O

KEGG C15647

Formed in:
- Acyl-CoA + 1-(1-Alkenyl)-sn-glycero-3-phosphate <=> CoA + 2-Acyl-1-(1-alkenyl)-sn-glycero-3-phosphate (rxn07259, EC 2.3.1.-)
- H2O + Plasmenylethanolamine <=> H+ + Aminoethanol + 2-Acyl-1-(1-alkenyl)-sn-glycero-3-phosphate (rxn07262, EC 3.1.4.4)
- 2-Acyl-1-(1-alkenyl)-sn-glycero-3-phosphate [inside] <=> 2-Acyl-1-(1-alkenyl)-sn-glycero-3-phosphate [outside] (rxn33634)
Consumed in:
- H2O + 2-Acyl-1-(1-alkenyl)-sn-glycero-3-phosphate <=> Phosphate + 1-Alkenyl-2-acylglycerol (rxn07260, EC 3.1.3.-)